# TRAIP
Type: protein
Organism: Homo sapiens
Identifier: Q9BWF2
Protein name: E3 ubiquitin-protein ligase TRAIP

Curated causal relations that act on it:
1. Ub:E2 (complex: E2 conjugating enzyme, Ubiquitin) up-regulates the activity of TRAIP by ubiquitination.
  Evidence (PMID 34199813; Homo sapiens): The ubiquitination process is mediated sequentially by three classes of enzymes consisting of a Ub-activating enzyme E1, a Ub-conjugating enzyme E2, and a Ub ligase E3. Ub is first activated by E1 in an adenosine 5′-triphosphate (ATP)-dependent manner t